Participants:
- glycyl-L-proline [Gly-Pro zwitterion]: CHEBI:73779; formula C7H12N2O3, charge 0; SMILES [NH3+]CC(=O)N1CCC[C@H]1C(=O)[O-]
- H2O [water]: CHEBI:15377; formula H2O, charge 0; SMILES O
- L-proline [L-proline zwitterion]: CHEBI:60039; formula C5H9NO2, charge 0; SMILES O=C([O-])[C@@H]1CCC[NH2+]1
- glycine [glycine zwitterion]: CHEBI:57305; formula C2H5NO2, charge 0; SMILES [NH3+]CC(=O)[O-]
Reaction SMILES (left to right): [NH3+]CC(=O)N1CCC[C@H]1C(=O)[O-].[H]O[H]>>O=C([O-])[C@@H]1CCC[NH2+]1.[NH3+]CC(=O)[O-]
Status: approved, chemically balanced.

These participants make up RHEA:36459: glycyl-L-proline + H2O = L-proline + glycine
Cross-references: MetaCyc RXN0-6988
